Ortholog: myxothiazol biosynthesis hybrid nonribosomal peptide/polyketide synthetase MtaD
KEGG ortholog K28575
Symbol: mtaD

Functional classification
KEGG Orthology (KO) > Brite Hierarchies > Protein families: metabolism > Polyketide biosynthesis proteins
Polyketide biosynthesis proteins > Polyketide synthase (PKS) > PKS-NRPS hybrid > Bacterial type (modular) > Myxothiazol hybrid PKS-NRPS

Cross-references
COG: COG3321 COG1020 COG0300 COG0236 COG0778

References
Silakowski B et al. New lessons for combinatorial biosynthesis from myxobacteria. The myxothiazol biosynthetic gene cluster of Stigmatella aurantiaca DW4/3-1. J Biol Chem 274:37391-9 (1999) PMID:10601310
